FAM120C (Homo sapiens): relations recorded in Comparative Toxicogenomics Database

FAM120C is affected by Aflatoxin B2 alpha [PMID 30157460]; Copper [PMID 20971185]; N(alpha)-methyl-L-tryptophan [PMID 31054353]; Zinc deficiency [PMID 18356318]; aflatoxin B1 [PMID 27153756, 30157460]; benzo[a]pyrene [PMID 26238291, 27901495]; benzo[e]pyrene [PMID 30157460]; butanal [PMID 26079696]; copper(II) sulfate [PMID 19549813]; cyclosporin A [PMID 25562108]; dinophysistoxin 1 [PMID 28939011]; ivermectin [PMID 32959892]; lead(0) [PMID 37386098]; leflunomide [PMID 28988120]; methapyrilene [PMID 30157460]; nickel sulfate [PMID 22714537]; potassium chromate [PMID 22714537]; quercetin [PMID 21632981]; ribonucleotide; sodium arsenite [PMID 22714537]; sunitinib [PMID 31533062]; valproic acid [PMID 29154799].